A KEGG ortholog group

[Functional classification]
KEGG Orthology (KO) > Not Included in Pathway or Brite > Unclassified: signaling and cellular processes > Signaling proteins

This ortholog is islet cell autoantigen 1-like protein.
KEGG ortholog K19864
Symbol: ICA1L

[Genes in model organisms]
Homo sapiens (human): ICA1L
Mus musculus (house mouse): Ica1l
Rattus norvegicus (rat): Ica1l
Danio rerio (zebrafish): ical1

[References]
He J et al. ICA1L forms BAR-domain complexes with PICK1 and is crucial for acrosome formation in spermiogenesis. J Cell Sci 128:3822-36 (2015) doi:10.1242/jcs.173534
Hadano S et al. A gene encoding a putative GTPase regulator is mutated in familial amyotrophic lateral sclerosis 2. Nat Genet 29:166-73 (2001) doi:10.1038/ng1001-166
